Organism: Homo sapiens
Source: GPCRdb, subfamily

Members (5):
ADGRF1, ADGRF2P, ADGRF3, ADGRF4, ADGRF5

Category: ADGRF